Organism: Homo sapiens
Source: HTRIdb
Content: experimentally verified transcription factor binding to human genes, grouped by technique and paper

Chromatin Immunoprecipitation, PMID 19340300 (1):
- CDKN2A (cyclin dependent kinase inhibitor 2A)

Transcription factor: PRDM10 (PR/SET domain 10)
